Organism: Natronomonas pharaonis (strain ATCC 35678 / DSM 2160 / CIP 103997 / JCM 8858 / NBRC 14720 / NCIMB 2260 / Gabara) (Halobacterium pharaonis)

Member: Geranylgeranylglyceryl phosphate synthase, gene NP_1224A, UniProt Q3IT31, EC 2.5.1.41
  sn-glycerol 1-phosphate + (2E,6E,10E)-geranylgeranyl diphosphate = sn-3-O-(geranylgeranyl)glycerol 1-phosphate + diphosphate [RHEA:23404]
  Cofactors: Mg(2+)
  Location: Cytoplasm
  Evidence for the pathway: by sequence model
Member: Digeranylgeranylglyceryl phosphate synthase, gene NP_4470A, UniProt Q3INH7, EC 2.5.1.42
  sn-3-O-(geranylgeranyl)glycerol 1-phosphate + (2E,6E,10E)-geranylgeranyl diphosphate = 2,3-bis-O-(geranylgeranyl)-sn-glycerol 1-phosphate + diphosphate [RHEA:18109]
  Cofactors: Mg(2+)
  Location: Cell membrane; Multi-pass membrane protein
  Evidence for the pathway: by sequence model
Member: CDP-archaeol synthase, gene carS (NP_0990A), UniProt Q3ITE8, EC 2.7.7.67
  2,3-bis-O-(geranylgeranyl)-sn-glycerol 1-phosphate + CTP + H(+) = CDP-2,3-bis-O-(geranylgeranyl)-sn-glycerol + diphosphate [RHEA:25690]
  Cofactors: Mg(2+)
  Location: Cell membrane; Multi-pass membrane protein
  Function: Catalyzes the formation of CDP-2,3-bis-(O-geranylgeranyl)-sn-glycerol (CDP-archaeol) from 2,3-bis-(O-geranylgeranyl)-sn-glycerol 1-phosphate (DGGGP) and CTP. This reaction is the third ether-bond-formation step in the biosynthesis of archaeal membrane lipids.
  Evidence for the pathway: by sequence model
Member: Glycerol-1-phosphate dehydrogenase [NAD(P)+], gene egsA (NP_4492A), UniProt Q3ING6, EC 1.1.1.261
  sn-glycerol 1-phosphate + NAD(+) = dihydroxyacetone phosphate + NADH + H(+) [RHEA:21412]
  sn-glycerol 1-phosphate + NADP(+) = dihydroxyacetone phosphate + NADPH + H(+) [RHEA:21416]
  Cofactors: Zn(2+)
  Location: Cytoplasm
  Function: Catalyzes the NAD(P)H-dependent reduction of dihydroxyacetonephosphate (DHAP or glycerone phosphate) to glycerol 1-phosphate (G1P). The G1P thus generated is used as the glycerophosphate backbone of phospholipids in the cellular membranes of Archaea.
  Evidence for the pathway: by sequence model

Pathway: glycerophospholipid metabolism (membrane lipid metabolism) in Natronomonas pharaonis (strain ATCC 35678 / DSM 2160 / CIP 103997 / JCM 8858 / NBRC 14720 / NCIMB 2260 / Gabara) (Halobacterium pharaonis).
